Pathway figure: Lignin biosynthesis and regulatory mechanisms controlling lignin deposition in sorghum
Paper: Brown midrib mutants in sorghum and their applications in renewable energy production. Akula Venkata Umakanth, et al. Front Plant Sci. 2026 Apr 28;17(NA). PMC13160766, F1

Caption: Overview of lignin biosynthesis and regulatory mechanisms controlling lignin deposition in sorghum. This figure depicts the phenylpropanoid pathway responsible for lignin biosynthesis in sorghum. It starts with phenylalanine and proceeds through several enzymatic reactions, leading to the production of the three main monolignols: p-coumaryl alcohol (H), coniferyl alcohol (G), and sinapyl alcohol (S). Key enzymes involved include PAL, C4H, 4CL, HCT, C3H, CCR, CAD, COMT, and F5H, which are highlighted in the diagram. It also shows transcriptional regulation by NAC and MYB transcription factors and post-transcriptional control via miRNA-mediated regulation of laccase genes involved in lignin polymerization. These regulatory layers coordinate lignin biosynthesis, affecting cell wall structure, plant growth, and biomass use. The enzymatic steps converting phenylalanine into lignin polymers in the secondary cell wall involve monolignol synthesis through the phenylpropanoid pathway, emphasizing enzymes such as PAL, C4H, 4CL, HCT, C3H, CCR, CAD, COMT, and F5H. Lignin gene expression is generally hierarchically controlled by NAC and MYB transcription factors. Post-transcriptionally, miR397 represses laccase genes, influencing lignin polymerization. Variations in these regulatory networks can alter lignin amount and composition, impacting cell wall structure, stress responses, and postharvest qualities
